Organism: Homo sapiens

Steps in order:

Step 1: beta-D-glucose 6-phosphate ↔ D-fructose 6-phosphate
Inputs: beta-D-glucose 6-phosphate
Outputs: D-fructose 6-phosphate
Reversible.
Compartment: cytosol
Catalyst: GPI (EC 5.3.1.9)
Leads to: step 2

Step 2: D-fructose 6-phosphate → alpha-D-mannose-6-phosphate
Inputs: alpha-D-mannose-6-phosphate
Outputs: D-fructose 6-phosphate
Reversible.
Compartment: cytosol
Catalyst: PMI (MPI) (EC 5.3.1.8)
Leads to: step 3

Step 3: alpha-D-mannose-6-phosphate → alpha-D-mannose 1-phosphate
Inputs: alpha-D-mannose-6-phosphate
Outputs: alpha-D-mannose 1-phosphate
Compartment: cytosol
Catalyst: PMM 1 (PMM1) [cytoplasm] | PMM 2 (PMM2) [cytoplasm] (EC 5.4.2.8)
Leads to: step 4

Step 4: alpha-D-mannose 1-phosphate + GTP + H+ → GDP-alpha-D-mannose + diphosphate
Inputs: alpha-D-mannose 1-phosphate + H+ + GTP
Outputs: diphosphate + GDP-alpha-D-mannose
Compartment: cytosol
Catalyst: Mannose-1-phosphate guanyltransferase beta (GMPPB) | Mannose-1-phosphate guanyltransferase alpha (GMPPA) (EC 2.7.7.13)

Participating genes (6): GMPPA, GMPPB, GPI, MPI, PMM1, PMM2

Name of the pathway: GDP-mannose biosynthesis
HumanCyc (Pathway Commons 12) PWY-5659

GDP-alpha-D-mannose is a key substrate in glycoprotein formation. In humans, D-mannose is a key monosaccharide for the glycosylation of proteins and lipids. Mannose-containing glycoconjugates, such as protein N- and C-glycans, some O-glycans, glycosylphosphatidylinositol (GPI) protein membrane anchors, and some glycolipids, have a variety of important functions. These functions include the promotion of correct folding, solubility, stability and intracellular sorting of proteins, promoting the enzymatic, hormonal or receptor activity of many proteins, and the formation of cell surface glycocalyces and extracellular matrices. In addition, glycoproteins are known to play major roles in cell-cell interactions (see dolichyl-diphosphooligosaccharide biosynthesis). GDP-alpha-D-mannose is the critical metabolite of the mannose activation pathway for glycoconjugate synthesis in humans, as it is utilized directly or indirectly as a mannose donor for all mannosylation reactions. In addition, GDP-alpha-D-mannose is a precursor for the biosynthesis of several important compounds, including GDP-L-fucose (see GDP-L-fucose biosynthesis I (from GDP-D-mannose)).